Regulon: RbsR3 regulon
Species: Bifidobacterium adolescentis ATCC 15703
Database: RegPrecise 3
Biological process: Ribonucleoside utilization
Effector: Ribose
Regulator family: LacI
Regulator locus tag: BAD_1487
Regulog: RbsR3 - Bifidobacteriaceae
Regulator type: Transcription factor
Size: 2 genes in 1 operons
Method: comparative genomics reconstruction; positions are relative to the first gene's start codon

Regulated operons:
Operon rihC-rbsK
  Site: TTGATAAAACGTTTTATCAT at -31 (score 6.9)
  rihC (BAD_1486): Non-specific ribonucleoside hydrolase (EC 3.2.-.-)
  rbsK (BAD_1485): Ribokinase (EC 2.7.1.15)
